MNXR120212: reaction in the MetaNetX namespace

Reaction: diphosphate (MNXM11) + a 2-aminoisobutanoyl-[acp] (MNXM147918) + AMP (MNXM728294) = 2-aminoisobutanoate (MNXM34885) + ATP (MNXM3) + a soluble [acyl-carrier protein] (MNXM740695)
Mass and charge balanced.
EC numbers: 6.2.1

The same reaction in each source database:
- MetaCyc RXN-16584: 2-amino-2-methylpropanoate + ATP + a soluble [acyl-carrier protein] => a 2-aminoisobutanoyl-[acp] + AMP + diphosphate
